POLI (polymerase (DNA directed) iota)
Signalling relations curated in SPIKE. Organism: Homo sapiens.

- Upstream: PCNA activates (+) POLI by physical interaction [Bienko 2005, PMID 16357261]
- Downstream: POLI activates (+) TLS [Soria 2009, PMID 19806028]
- Interacts with: RNF11 (IP) [PMID 15231748, 16189514]; CALCOCO2 (Y2H) [PMID 16189514, 17145710]; DVL2 (IP) [PMID 16189514, 16713569]; DAZAP2 (IP) [PMID 16189514, 16713569]; PCNA (Y2H) [PMID 16763556]; NAA10 (Y2H) [PMID 19060904]; UBC (Y2H) [PMID 16763556]